Deferoxamine (part 1 of 4)
Homo sapiens, Comparative Toxicogenomics Database, MeSH D003676

Deferoxamine results in increased expression of mRNA:
- ARNT, BBC3, BCL2L15, BNIP3, BNIP3L, CYCS, DIABLO, HIF1A, MFF, MIEF2, OPA1, PMAIP1 (PMID 33962019)
- ASH2L, DNMT1, DNMT3A, DNMT3B, SETD1A, SETD2, SUV39H1 (PMID 23483119)
- ACTA2, DES (PMID 30551460)
- CDKN1A, GADD45A (PMID 10397746)
- LEP, SLC2A1 (PMID 12032628)
- PGK1, POU5F1 (PMID 22447124)
- ADM (PMID 11754965)
- BAX (PMID 16800926)
- CA9 (PMID 25351418)
- CASP3 (PMID 38784214)
- CXCL8 (PMID 17097691)
- ENO1 (PMID 16227210)
- EPO (PMID 10699462)
- ERO1A (PMID 12752442)
- GBE1 (PMID 15094311)
- IL1B (PMID 32816093)
- LDHA (PMID 34998824)
- NDRG1 (PMID 11006124)
- PDK1 (PMID 21558026)
- PTGS2 (PMID 16527254)
- TFRC (PMID 16039939)
- VDR (PMID 20368581)
- VEGFA (PMID 15075239)

Deferoxamine results in decreased expression of protein:
- ANXA3, ARHGDIA, ERP29, GAPDH, HSPA1A, HSPD1, P4HA1, PGK1, PPIA, RACK1, TPD52L1, VDAC2 (PMID 19515424)
- CCNA2, CCNB1, CCND1, CCND2, CCND3, CDK2 (PMID 11468187)
- CDKN2A, FTH1, FTL, H2AX, TP53 (PMID 38483099)
- CD36, OLR1, TLR4 (PMID 24170104)
- EGLN1, MYC (PMID 22245592)
- ALPL (PMID 21882223)
- CDKN1A (PMID 12807743)
- CYP3A4 (PMID 19695866)
- DICER1 (PMID 25351418)
- FECH (PMID 30517741)
- TET2 (PMID 23483119)
- TFR2 (PMID 25633564)
- TRAP1 (PMID 16927372)

Deferoxamine results in decreased expression of mRNA:
- DNMT1, DNMT3A, DNMT3B, EHMT2, SUV39H1 (PMID 23483119)
- BMP6, SLC7A11, SLPI, TNFAIP6 (PMID 32816093)
- FABP4, LIPE, SLC2A4, UCP2 (PMID 12032628)
- SLC19A2, SLC19A3, SLC44A4 (PMID 34998824)
- ALDH3A1, NQO1 (PMID 14645679)
- IL1B, TNF (PMID 9851740)
- BCL2 (PMID 33962019)
- CYP3A4 (PMID 19695866)
- DICER1 (PMID 25351418)
- HMOX1 (PMID 10814519)
- RAMP2 (PMID 11754965)
- TERT (PMID 38784214)
- TRAP1 (PMID 16927372)

Deferoxamine results in increased expression of protein:
- GLO1, MRPS9, PDHB (PMID 19515424)
- BAX, HK2 (PMID 34126102)
- CAV1, SOD2 (PMID 16927372)
- CDKN1A, TP53 (PMID 23483119)
- MAP1LC3B, SQSTM1 (PMID 25301941)
- CASP3 (PMID 16800926)
- CCNE1 (PMID 11468187)
- EPAS1 (PMID 22447124)
- GLB1 (PMID 38483099)
- HIF1A (PMID 10866824)
- HIF3A (PMID 16775626)
- KDM3A (PMID 23546878)
- NDRG1 (PMID 11006124)
- PTGS2 (PMID 16527254)
- SIRT1 (PMID 22245592)
- SLC11A2 (PMID 23764342)
- TFRC (PMID 12807743)

Deferoxamine results in increased phosphorylation of protein:
- MAPK1, MAPK3, MAPK8, MAPK9 (PMID 20368581)
- PRKCD (PMID 17097691)

Deferoxamine results in increased activity of protein:
- ACO1, IREB2 (PMID 10397746)
- CASP3, CASP8 (PMID 16374551)

Deferoxamine affects the expression of mRNA:
- ASH2L, SETD2 (PMID 23483119)
- HAMP (PMID 25633564)

Deferoxamine results in decreased activity of protein:
- CDK2 (PMID 17631934)
- MMP2 (PMID 10086886)
- TNF (PMID 15550384)

Deferoxamine results in increased secretion of protein:
- CXCL8 (PMID 17097691)
- LEP (PMID 12032628)

Deferoxamine results in increased stability of protein:
- EPAS1 (PMID 18515279)
- PTGS2 (PMID 16527254)

Deferoxamine results in decreased phosphorylation of protein:
- GSK3B (PMID 25246272)
- RB1 (PMID 11468187)

Deferoxamine results in decreased degradation of protein:
- HIF1A (PMID 19695866)
- HMOX1 (PMID 19384570)

Deferoxamine results in increased cleavage of protein:
- MCL1 (PMID 16374551)
- PARP1 (PMID 21882223)

Deferoxamine binds to 5' UTR:
- APP (PMID 15681799)

Deferoxamine results in increased expression of mRNA alternative form:
- CDC14A (PMID 16760464)

Deferoxamine results in increased degradation of protein:
- MYC (PMID 20046830)

Deferoxamine results in increased susceptibility to protein:
- TNF (PMID 16910777)

Interactions in context:
- Deferoxamine inhibits the reaction [[Carbon Tetrachloride co-treated with AADAC protein] results in increased expression of NQO1 mRNA] (PMID 39367970)
- Deferoxamine promotes the reaction [AADAC protein inhibits the reaction [Carbon Tetrachloride results in increased expression of HMOX1 mRNA]] (PMID 39367970)
- Deferoxamine inhibits the reaction [beryllium sulfate results in increased expression of ACSL4 mRNA] (PMID 36843388)
- Deferoxamine inhibits the reaction [Firemaster BP-6 results in increased expression of ACSL4 protein] (PMID 39934342)
- Deferoxamine inhibits the reaction [Artesunate results in decreased expression of ACTA2 mRNA] (PMID 30551460)
- [Deferoxamine co-treated with tert-Butylhydroperoxide] results in increased expression of AKT1 mRNA (PMID 35690295)
- MIR184 mRNA inhibits the reaction [[Deferoxamine co-treated with tert-Butylhydroperoxide] results in increased expression of AKT1 mRNA] (PMID 35690295)
- Deferoxamine inhibits the reaction [Benzo(a)pyrene results in increased expression of ALDH3A1 mRNA] (PMID 14645679)
- Indomethacin promotes the reaction [Deferoxamine results in decreased expression of ALPL protein] (PMID 21882223)
- Sulindac promotes the reaction [Deferoxamine results in decreased expression of ALPL protein] (PMID 21882223)
- ferric ammonium citrate inhibits the reaction [Deferoxamine results in increased expression of ANXA3 protein] (PMID 19515424)
- Antineoplastic Agents, Immunological inhibits the reaction [[Deferoxamine co-treated with tert-Butylhydroperoxide] results in increased expression of APAF1 mRNA] (PMID 35690295)
- [Deferoxamine co-treated with tert-Butylhydroperoxide] results in increased expression of APAF1 mRNA (PMID 35690295)
- [Glucose co-treated with Deferoxamine] results in increased expression of APAF1 mRNA (PMID 33962019)
- Melatonin inhibits the reaction [[Glucose co-treated with Deferoxamine] results in increased expression of APAF1 mRNA] (PMID 33962019)
- MIR184 mRNA inhibits the reaction [[Deferoxamine co-treated with tert-Butylhydroperoxide] results in increased expression of APAF1 mRNA] (PMID 35690295)
- [Deferoxamine binds to APP 5' UTR] which results in decreased expression of APP protein (PMID 15681799, 15681799)
- [Deferoxamine binds to APP 5' UTR] which results in decreased secretion of APP protein modified form (PMID 15681799, 15681799)
- Deferoxamine inhibits the reaction [[[[APP protein modified form binds to Copper] which co-treated with Ascorbic Acid] results in increased oxidation of phosphatidylcholine hydroperoxide] which results in increased chemical synthesis of 4-hydroxy-2-nonenal] (PMID 17964426)
- ferric ammonium citrate inhibits the reaction [Deferoxamine results in increased expression of ARHGDIA protein] (PMID 19515424)
- [Deferoxamine co-treated with tert-Butylhydroperoxide] results in increased expression of ARNT mRNA (PMID 35690295)
- [Glucose co-treated with Deferoxamine] results in increased expression of ARNT mRNA (PMID 33962019)
- Melatonin inhibits the reaction [[Glucose co-treated with Deferoxamine] results in increased expression of ARNT mRNA] (PMID 33962019)
- MIR184 mRNA inhibits the reaction [[Deferoxamine co-treated with tert-Butylhydroperoxide] results in increased expression of ARNT mRNA] (PMID 35690295)
- Deferoxamine results in increased phosphorylation of and results in increased activity of ATM protein (PMID 16959548)
- [Glucose co-treated with Deferoxamine] results in increased expression of BAK1 mRNA (PMID 33962019)
- Melatonin inhibits the reaction [[Glucose co-treated with Deferoxamine] results in increased expression of BAK1 mRNA] (PMID 33962019)
- Antineoplastic Agents, Immunological inhibits the reaction [[Deferoxamine co-treated with tert-Butylhydroperoxide] results in increased expression of BAX mRNA] (PMID 35690295)
- [Cisplatin co-treated with Deferoxamine] results in increased expression of BAX protein (PMID 34126102)
- [Deferoxamine co-treated with tert-Butylhydroperoxide] results in increased expression of BAX mRNA (PMID 35690295)
- Deferoxamine inhibits the reaction [Hydrogen Peroxide affects the localization of BAX protein] (PMID 21742779)
- [Glucose co-treated with Deferoxamine] results in increased expression of BAX mRNA (PMID 33962019)
- [Glucose co-treated with Deferoxamine] results in increased expression of BAX protein (PMID 33962019)
- Melatonin inhibits the reaction [[Glucose co-treated with Deferoxamine] results in increased expression of BAX mRNA] (PMID 33962019)
- Melatonin inhibits the reaction [[Glucose co-treated with Deferoxamine] results in increased expression of BAX protein] (PMID 33962019)
- MIR184 mRNA inhibits the reaction [[Deferoxamine co-treated with tert-Butylhydroperoxide] results in increased expression of BAX mRNA] (PMID 35690295)
- TP53 protein affects the reaction [Deferoxamine results in increased expression of BAX protein] (PMID 34126102)
- [Glucose co-treated with Deferoxamine] results in increased expression of BBC3 mRNA (PMID 33962019)
- Melatonin inhibits the reaction [[Glucose co-treated with Deferoxamine] results in increased expression of BBC3 mRNA] (PMID 33962019)
- [Deferoxamine co-treated with tert-Butylhydroperoxide] results in decreased expression of BCL2 mRNA (PMID 35690295)
- [Glucose co-treated with Deferoxamine] results in decreased expression of BCL2 mRNA (PMID 33962019)
- [Glucose co-treated with Deferoxamine] results in decreased expression of BCL2 protein (PMID 33962019)
- Melatonin inhibits the reaction [[Glucose co-treated with Deferoxamine] results in decreased expression of BCL2 mRNA] (PMID 33962019)
- Melatonin inhibits the reaction [[Glucose co-treated with Deferoxamine] results in decreased expression of BCL2 protein] (PMID 33962019)
- MIR184 mRNA inhibits the reaction [[Deferoxamine co-treated with tert-Butylhydroperoxide] results in decreased expression of BCL2 mRNA] (PMID 35690295)
- [Glucose co-treated with Deferoxamine] results in increased expression of BCL2L15 mRNA (PMID 33962019)
- Melatonin inhibits the reaction [[Glucose co-treated with Deferoxamine] results in increased expression of BCL2L15 mRNA] (PMID 33962019)
- Deferoxamine inhibits the reaction [di-n-propyldithiocarbamate results in increased expression of BECN1 protein] (PMID 32687844)
- Deferoxamine inhibits the reaction [Hydrogen Peroxide affects the localization of BECN1 protein] (PMID 21742779)
- [Glucose co-treated with Deferoxamine] results in increased expression of BID mRNA (PMID 33962019)
- Melatonin inhibits the reaction [[Glucose co-treated with Deferoxamine] results in increased expression of BID mRNA] (PMID 33962019)
- Deferoxamine inhibits the reaction [BMP6 protein results in increased expression of HAMP mRNA] (PMID 25633564)
- ferric ammonium citrate affects the reaction [Deferoxamine inhibits the reaction [BMP6 protein results in increased expression of HAMP mRNA]] (PMID 25633564)
- [Glucose co-treated with Deferoxamine] results in increased expression of BNIP3 mRNA (PMID 33962019)
- Melatonin inhibits the reaction [[Glucose co-treated with Deferoxamine] results in increased expression of BNIP3 mRNA] (PMID 33962019)
- [Glucose co-treated with Deferoxamine] results in increased expression of BNIP3L mRNA (PMID 33962019)
- Melatonin inhibits the reaction [[Glucose co-treated with Deferoxamine] results in increased expression of BNIP3L mRNA] (PMID 33962019)
- Deferoxamine inhibits the reaction [Asbestos, Crocidolite results in increased cleavage of C5 protein] (PMID 10777245)
- Deferoxamine inhibits the reaction [Asbestos, Serpentine results in increased cleavage of C5 protein] (PMID 10777245)
- Deferoxamine promotes the reaction [manganese chloride results in increased cleavage of and results in increased activity of CASP12 protein] (PMID 23764342)
- Antineoplastic Agents, Immunological inhibits the reaction [[Deferoxamine co-treated with tert-Butylhydroperoxide] results in increased expression of CASP3 mRNA] (PMID 35690295)
- Arsenic Trioxide promotes the reaction [Deferoxamine results in increased expression of CASP3 mRNA] (PMID 38784214)
- [Deferoxamine co-treated with tert-Butylhydroperoxide] results in increased expression of CASP3 mRNA (PMID 35690295)
- Deferoxamine inhibits the reaction [Cisplatin results in increased cleavage of CASP3 protein] (PMID 34126102)
- Deferoxamine inhibits the reaction [Diquat results in increased cleavage of CASP3 protein] (PMID 38128689)
- Deferoxamine inhibits the reaction [Doxorubicin results in increased cleavage of CASP3 protein] (PMID 34126102)
- Deferoxamine promotes the reaction [manganese chloride results in increased activity of CASP3 protein] (PMID 23764342)
- [Glucose co-treated with Deferoxamine] results in increased expression of CASP3 mRNA (PMID 33962019)
- [Glucose co-treated with Deferoxamine] results in increased expression of CASP3 protein (PMID 33962019)
- [Glucose co-treated with Deferoxamine] results in increased expression of CASP3 protein modified form (PMID 33962019)
- Melatonin inhibits the reaction [[Glucose co-treated with Deferoxamine] results in increased expression of CASP3 mRNA] (PMID 33962019)
- Melatonin inhibits the reaction [[Glucose co-treated with Deferoxamine] results in increased expression of CASP3 protein] (PMID 33962019)
- Melatonin inhibits the reaction [[Glucose co-treated with Deferoxamine] results in increased expression of CASP3 protein modified form] (PMID 33962019)
- MIR184 mRNA inhibits the reaction [[Deferoxamine co-treated with tert-Butylhydroperoxide] results in increased expression of CASP3 mRNA] (PMID 35690295)
- Nitroprusside inhibits the reaction [Deferoxamine results in increased activity of CASP3 protein] (PMID 16374551)
- Vanadates inhibits the reaction [Deferoxamine results in increased activity of CASP3 protein] (PMID 16374551)
- Antineoplastic Agents, Immunological inhibits the reaction [[Deferoxamine co-treated with tert-Butylhydroperoxide] results in increased expression of CASP8 mRNA] (PMID 35690295)
- [Deferoxamine co-treated with tert-Butylhydroperoxide] results in increased expression of CASP8 mRNA (PMID 35690295)
- [Glucose co-treated with Deferoxamine] results in increased expression of CASP8 mRNA (PMID 33962019)
- Melatonin inhibits the reaction [[Glucose co-treated with Deferoxamine] results in increased expression of CASP8 mRNA] (PMID 33962019)
- MIR184 mRNA inhibits the reaction [[Deferoxamine co-treated with tert-Butylhydroperoxide] results in increased expression of CASP8 mRNA] (PMID 35690295)
- Nitroprusside inhibits the reaction [Deferoxamine results in increased activity of CASP8 protein] (PMID 16374551)
- Vanadates inhibits the reaction [Deferoxamine results in increased activity of CASP8 protein] (PMID 16374551)
- Deferoxamine inhibits the reaction [Asbestos, Amosite results in increased activity of CASP9 protein] (PMID 12540492, 14766669)
- [Deferoxamine co-treated with tert-Butylhydroperoxide] results in increased expression of CAT mRNA (PMID 35690295)
- Deferoxamine inhibits the reaction [Particulate Matter results in decreased expression of CDH1 protein] (PMID 39189708)
- [Deferoxamine co-treated with tert-Butylhydroperoxide] results in increased expression of CDKN1A mRNA (PMID 35690295)
- Deferoxamine inhibits the reaction [Cisplatin results in increased expression of CDKN1A mRNA] (PMID 39353481)
- Deferoxamine inhibits the reaction [Cisplatin results in increased expression of CDKN1A protein] (PMID 39353481)
- [Glucose co-treated with Deferoxamine] results in increased expression of CDKN1A mRNA (PMID 33962019)
- Melatonin inhibits the reaction [[Glucose co-treated with Deferoxamine] results in increased expression of CDKN1A mRNA] (PMID 33962019)
- MIR184 mRNA inhibits the reaction [[Deferoxamine co-treated with tert-Butylhydroperoxide] results in increased expression of CDKN1A mRNA] (PMID 35690295)
- [Deferoxamine co-treated with tert-Butylhydroperoxide] results in increased expression of CDKN1B mRNA (PMID 35690295)
- [Glucose co-treated with Deferoxamine] results in increased expression of CDKN1B mRNA (PMID 33962019)
- Melatonin inhibits the reaction [[Glucose co-treated with Deferoxamine] results in increased expression of CDKN1B mRNA] (PMID 33962019)
- Deferoxamine inhibits the reaction [EPAS1 protein results in increased degradation of COX4I1 protein] (PMID 18515279)
- Deferoxamine inhibits the reaction [CP protein results in increased oxidation of 3-carboxy-2,2,5,5-tetramethylpyrrolidin-1-yloxyl] (PMID 22824865)
- Deferoxamine inhibits the reaction [Particulate Matter results in increased expression of CSF2 mRNA] (PMID 20801209, 21703343)
- Deferoxamine inhibits the reaction [ferumoxides results in increased activity of CTNNB1 protein] (PMID 20338187)
- [Oxygen deficiency co-treated with Paclitaxel co-treated with FV-429 compound co-treated with Deferoxamine] affects the localization of CTNNB1 protein (PMID 34648812)
- Deferoxamine inhibits the reaction [Coal Ash results in increased expression of CXCL8 mRNA] (PMID 10688536)
- Deferoxamine inhibits the reaction [Coal Ash results in increased expression of CXCL8 protein] (PMID 9344885)
- Deferoxamine inhibits the reaction [Particulate Matter results in increased expression of CXCL8 mRNA] (PMID 20801209)
- Deferoxamine inhibits the reaction [Particulate Matter results in increased expression of CXCL8 protein] (PMID 26303504)
- Deferoxamine promotes the reaction [Asbestos, Amphibole results in increased expression of CXCL8] (PMID 21605006)
- ferric citrate inhibits the reaction [Deferoxamine results in increased expression of CXCL8 mRNA] (PMID 17097691)
- ferric citrate inhibits the reaction [Deferoxamine results in increased secretion of CXCL8 protein] (PMID 17097691)
- KT 5720 inhibits the reaction [Deferoxamine results in increased expression of CXCL8 protein] (PMID 17097691)
- rottlerin inhibits the reaction [Deferoxamine results in increased expression of CXCL8 protein] (PMID 17097691)
- [Glucose co-treated with Deferoxamine] results in increased expression of CYCS mRNA (PMID 33962019)
- Melatonin inhibits the reaction [[Glucose co-treated with Deferoxamine] results in increased expression of CYCS mRNA] (PMID 33962019)
- Deferoxamine inhibits the reaction [Particulate Matter results in increased expression of CYP1A1 mRNA] (PMID 20801209, 21703343)
- Deferoxamine promotes the reaction [manganese chloride results in increased expression of DDIT3 protein] (PMID 23764342)
- Deferoxamine inhibits the reaction [Artesunate results in decreased expression of DES mRNA] (PMID 30551460)
- [Glucose co-treated with Deferoxamine] results in increased expression of DIABLO mRNA (PMID 33962019)
- Melatonin inhibits the reaction [[Glucose co-treated with Deferoxamine] results in increased expression of DIABLO mRNA] (PMID 33962019)
- [Glucose co-treated with Deferoxamine] results in increased expression of DNM1L mRNA (PMID 33962019)
- Melatonin inhibits the reaction [[Glucose co-treated with Deferoxamine] results in increased expression of DNM1L mRNA] (PMID 33962019)
- Deferoxamine inhibits the reaction [Particulate Matter results in increased expression of DUOX1 mRNA] (PMID 21703343)
- Deferoxamine inhibits the reaction [Particulate Matter results in increased expression of DUOX2 mRNA] (PMID 21703343)
- [Deferoxamine co-treated with tert-Butylhydroperoxide] results in increased expression of EGFR mRNA (PMID 35690295)
- Deferoxamine inhibits the reaction [Asbestos, Crocidolite results in decreased activity of and results in decreased phosphorylation of EGFR protein] (PMID 15626777)
- MIR184 mRNA inhibits the reaction [[Deferoxamine co-treated with tert-Butylhydroperoxide] results in increased expression of EGFR mRNA] (PMID 35690295)
- Deferoxamine inhibits the reaction [ELANE protein results in increased expression of MUC5AC mRNA] (PMID 11919081)
- Deferoxamine promotes the reaction [Palmitic Acid results in increased phosphorylation of ERN1 protein] (PMID 32283200)
- ferric ammonium citrate inhibits the reaction [Deferoxamine results in increased expression of ERP29 protein] (PMID 19515424)
- Antineoplastic Agents, Immunological inhibits the reaction [[Deferoxamine co-treated with tert-Butylhydroperoxide] results in increased expression of EXO1 mRNA] (PMID 35690295)
- [Deferoxamine co-treated with tert-Butylhydroperoxide] results in increased expression of EXO1 mRNA (PMID 35690295)
- MIR184 mRNA inhibits the reaction [[Deferoxamine co-treated with tert-Butylhydroperoxide] results in increased expression of EXO1 mRNA] (PMID 35690295)
- Deferoxamine inhibits the reaction [ferric ammonium citrate results in increased expression of F3 mRNA] (PMID 25858758)
- Deferoxamine promotes the reaction [Oxygen deficiency results in increased expression of FASN protein] (PMID 34648812)
- [Paclitaxel co-treated with FV-429 compound co-treated with Deferoxamine] promotes the reaction [Oxygen deficiency results in increased expression of FASN protein] (PMID 34648812)
- ferric chloride inhibits the reaction [Deferoxamine results in decreased expression of FECH protein] (PMID 30517741)
- [Glucose co-treated with Deferoxamine] results in increased expression of FIS1 mRNA (PMID 33962019)
- Melatonin inhibits the reaction [[Glucose co-treated with Deferoxamine] results in increased expression of FIS1 mRNA] (PMID 33962019)
- Deferoxamine inhibits the reaction [Artesunate results in decreased expression of FN1 mRNA] (PMID 30551460)
- Deferoxamine inhibits the reaction [beryllium sulfate results in decreased expression of FTH1 mRNA] (PMID 36843388)
- Deferoxamine inhibits the reaction [beryllium sulfate results in decreased expression of FTH1 protein] (PMID 36843388)
- Deferoxamine inhibits the reaction [beta-lapachone results in decreased expression of FTH1 protein] (PMID 38218311)
- Deferoxamine inhibits the reaction [di-n-propyldithiocarbamate results in decreased expression of FTH1 protein] (PMID 32687844)
- Deferoxamine inhibits the reaction [Firemaster BP-6 results in decreased expression of FTH1 protein] (PMID 39934342)
- Deferoxamine inhibits the reaction [Doxorubicin promotes the reaction [Iron binds to [FTL protein binds to FTMT protein]]] (PMID 12644586)
- Deferoxamine inhibits the reaction [Iron binds to [FTL protein binds to FTMT protein]] (PMID 12644586)
- Deferoxamine inhibits the reaction [Phosphorus analog results in increased expression of FTL protein] (PMID 38653377)
- [Deferoxamine results in decreased abundance of Iron] which results in decreased expression of FTL mRNA (PMID 12393473)
- ferric ammonium citrate inhibits the reaction [Deferoxamine results in increased expression of GAPDH protein] (PMID 19515424)
- [Deferoxamine results in decreased abundance of Iron] which results in decreased expression of GAS1 mRNA (PMID 12393473)
- ferric ammonium citrate inhibits the reaction [Deferoxamine results in increased expression of GLO1 protein] (PMID 19515424)
- GOSR1 protein affects the reaction [Deferoxamine inhibits the reaction [Nitroprusside results in decreased phosphorylation of MAPK1 protein]] (PMID 31066958)
